alpha-D-Man-(1->6)-beta-D-Man-(1->4)-D-GlcNAc + H2O = 4-O-beta-D-mannopyranosyl-N-acetyl-D-glucosamine + D-mannose
Rhea reaction RHEA:84987

Participants:
- alpha-D-Man-(1->6)-beta-D-Man-(1->4)-D-GlcNAc [α-D-Manp-(1→6)-β-D-Manp-(1→4)-D-GlcpNAc]: CHEBI:149168; formula C20H35NO16, charge 0; SMILES CC(=O)N[C@H]1C(O)O[C@H](CO)[C@@H](O[C@@H]2O[C@H](CO[C@H]3O[C@H](CO)[C@@H](O)[C@H](O)[C@@H]3O)[C@@H](O)[C@H](O)[C@@H]2O)[C@@H]1O
- H2O [water]: CHEBI:15377; formula H2O, charge 0; SMILES O
- 4-O-beta-D-mannopyranosyl-N-acetyl-D-glucosamine [β-D-Manp-(1→4)-D-GlcpNAc]: CHEBI:76821; formula C14H25NO11, charge 0; SMILES CC(=O)N[C@H]1C(O)O[C@H](CO)[C@@H](O[C@@H]2O[C@H](CO)[C@@H](O)[C@H](O)[C@@H]2O)[C@@H]1O
- D-mannose [D-mannopyranose]: CHEBI:4208; formula C6H12O6, charge 0; SMILES OC[C@H]1OC(O)[C@@H](O)[C@@H](O)[C@@H]1O
Reaction SMILES (left to right): CC(=O)N[C@H]1C(O)O[C@H](CO)[C@@H](O[C@@H]2O[C@H](CO[C@H]3O[C@H](CO)[C@@H](O)[C@H](O)[C@@H]3O)[C@@H](O)[C@H](O)[C@@H]2O)[C@@H]1O.[H]O[H]>>CC(=O)N[C@H]1C(O)O[C@H](CO)[C@@H](O[C@@H]2O[C@H](CO)[C@@H](O)[C@H](O)[C@@H]2O)[C@@H]1O.OC[C@H]1OC(O)[C@@H](O)[C@@H](O)[C@@H]1O
Status: approved, chemically balanced.
Cross-references: KEGG R08718

Enzymes curated in Swiss-Prot (4 proteins, 4 organisms):
- Homo sapiens (Human): MAN2B2, Epididymis-specific alpha-mannosidase (Q9Y2E5; physiological direction left-to-right; experimental; PMID:1577805, PMID:31775018)
- Mus musculus (Mouse): Man2b2, Epididymis-specific alpha-mannosidase (O54782; physiological direction left-to-right; by similarity)
- Pongo abelii (Sumatran orangutan) (Pongo pygmaeus abelii): MAN2B2, Epididymis-specific alpha-mannosidase (Q5RDJ3; physiological direction left-to-right; by similarity)
- Sus scrofa (Pig): MAN2B2, Epididymis-specific alpha-mannosidase (Q28949; physiological direction left-to-right; by similarity)

Literature: PMID:31775018, PMID:1577805
